MNXR97916: Electrode Cytochrome interaction - Cathode (Electrons In)

Reaction: Outer Membrane Cytochrome c type oxidized (low potential) (MNXM147532) + Cathode (reduced) (MNXM148129) = Outer Membrane Cytochrome c type reduced 1(low potential) (MNXM147533) + Cathode (Oxidized) (MNXM148128)
Not balanced or not checked.

The same reaction in each source database:
- BiGG ELCYTI (Electrode Cytochrome interaction - Cathode (Electrons In)): Cathode (Oxidized) + Outer Membrane Cytochrome c type reduced 1(low potential) = Cathode (reduced) + Outer Membrane Cytochrome c type oxidized (low potential)
